Regulator: RAB9A
Type: protein
Organism: Homo sapiens
Identifier: P51151
Protein name: Ras-related protein Rab-9A

Targets:
- RAB9A up-regulates the activity of GCC2. PMID 18195106
- RAB9A up-regulates the activity of PLIN3. PMID 18195106
- RAB9A up-regulates the activity of RABEPK. PMID 9230071